Automatic matches of the figure's words to Homo sapiens gene names (unchecked): MYD88, TLR1, TLR2, TLR6, TLR4, TLR5, TLR7, TLR9, TICAM1, TLR3, GSDMD, TLR8, AIM2, ELK1, ATF2, CGAS, IRF3, IRF7, RYR2

Caption: Distinct signaling pathways in the recognition of PAMPs and DAMPs by PRRs. a Inflammasomes complex. Recognition of PAMPs or DAMPs by PRRs stimulates the NF-κB-mediated upregulation of inactive pro-IL-1β and multiple receptor proteins, such as NLRP1, NLRP3, NLRC4, NLRC12, as well as the proteins AIM2 and pyrin. The downstream signaling involves the engagement of a receptor protein activator, which drives the assembly of the inflammasome, proximity-induced autoproteolysis of caspase-1, and the subsequent cleavage of IL-1β, IL-18, and GSDMD, ultimately leading to the induction of inflammation and pyroptosis. b MYD88-dependent and MYD88-independent pathways. TLRs are universally expressed across diverse immune system cells, with TLRs 1, 2, 4, 5, and 6 positioned prominently on the cell surface, while TLRs 3, 7, 8, and 9 are intimately associated with endosomal membranes. Upon recognition of various DAMPs or PAMPs by these TLRs, they initiate a complex signaling cascade, leveraging adaptor proteins MYD88 (MYD88-dependent pathways) and TRIF (MYD88-independent pathways) as crucial intermediates. These adaptors, in turn, activate downstream MAPKs and IKK, which collaborate to facilitate the production of inflammatory cytokines by activating transcription factors like AP-1 and NF-κB, respectively. c The mitogen-activated protein kinase (MAPK) signaling. Typical MAPKs activated by various extracellular stimuli are characterized by a three-tiered signaling cascade, starting with MAP3KK, followed by MAP2K, and culminating in the activation of MAPK. In mammalian cells, three major MAPK families have been identified: ERK1/2, JNK1/2/3, and the p38 (α, β, γ, δ) isoforms signaling cascades. The transcription factors regulated by MAPK signaling include ELK1, ATF-2, AP1, STAT1, c-Fos, MEF-2, c-Myc, CREB, C/EBPα, and c-Jun. The MAPK pathway precisely influences cell proliferation, stress responses, inflammation, differentiation, functional synchronization, transformation, and apoptosis. d The NF-κB signaling. Upon the recognition of PAMPs or DAMPs by PRRs, a critical signaling cascade is initiated. This leads to the activation of the IκB Kinase (IKK) complex, which is composed of IKKα, IKKβ, and NEMO (also known as IKKγ). The IKK complex then phosphorylates IκB (inhibitor of κB), a protein that keeps the NF-κB complex (made up of p50 and p65 subunits) inactive in the cytoplasm. Following phosphorylation, IκB is marked for ubiquitination (Ub) and is subsequently degraded, allowing the NF-κB complex to be released. The liberated NF-κB complex translocates to the nucleus, where it triggers the transcription of genes involved in immune responses. This signaling pathway is essential for a swift reaction to infections and inflammatory stimuli, and it also plays a pivotal role in governing cell survival and proliferation. e The cGAS–STING–IFN pathway. In the cytoplasm, the presence of free cytosolic DNA or endosome-encapsulated DNA triggers the activation of the cGAS enzyme. cGAS synthesizes cGAMP, which serves as a second messenger that binds to and activates STING. This activation initiates a signaling cascade that involves the transcription factors IRF3 and IRF7, leading to the production of Type I IFNs. Concurrently, STING also activates the NF-κB pathway, which promotes the expression of inflammatory cytokines such as IL-6 and TNF. The coordination of these signaling events within the nucleus results in a robust DNA-driven immune response, which is essential for the defense against intracellular pathogens and the regulation of immune homeostasis. f The Ca2+ signaling. Extracellular Ca2+ signaling mediated by ion channels in the cell membrane can modulate the activation of these PRR subfamilies. This modulation favors the promotion of IRF3/7 activation, initiating IFN-associated innate immune responses and enhancing NF-κB-related inflammatory reactions. Furthermore, recent evidence has revealed that TLR7 augments the cAMP-PKA pathway, ultimately leading to increased expression of SERCA and RYR2 in the sarcoplasmic reticulum, thereby disrupting Ca2+ signaling within cardiomyocytes. This figure is created by BioRender (https://app.biorender.com)
Paper: Pattern recognition receptors: function, regulation and therapeutic potential. Ruochan Chen, et al. Signal Transduct Target Ther. 2025;10(NA). PMC12246121, F8
Pathway figure: Distinct signaling pathways in the recognition of PAMPs and DAMPs by PRRs
